MNXR118184: reaction in the MetaNetX namespace

Reaction: N2 + 4 e(-) = hydrazine
Not balanced or not checked.
Compounds:
- N2 (MNXM51036; chebi:17997), N2, charge 0, SMILES N#N
- e(-) (MNXM861; chebi:10545)
- hydrazine (MNXM728383; chebi:15571), H4N2, charge 0, SMILES [H]N([H])N([H])[H]

The same reaction in each source database:
- MetaCyc RXN-13584: N2 + 4 H+ + 4 E- => hydrazine
- ModelSEED rxn42769: 4 H+ + N2 + 4 e- = Hydrazine
